isopropyl methylphosphonic acid
Homo sapiens, Comparative Toxicogenomics Database, MeSH C048760

Isopropyl methylphosphonic acid analog results in decreased activity of protein:
- ACHE (PMID 26965078)
